Organism: Homo sapiens
EC: 3.6.5.2
Location: Cell membrane; Lipid-anchor; Cytoplasmic side
General function: Involved in GTP binding
Specific function: It is a plasma membrane-associated GTP-binding protein with GTPase activity. Might transduce growth inhibitory signals across the cell membrane, exerting its effect through an effector shared with the Ras proteins but in an antagonistic fashion
Domains: Ras (PF00071)

Associated metabolites:
Guanosine triphosphate

Gene Ontology:
Component: cell part; membrane; intracellular
Function: purine nucleotide binding; gtpase activity; nucleoside-triphosphatase activity; pyrophosphatase activity; hydrolase activity, acting on acid anhydrides, in phosphorus-containing anhydrides; hydrolase activity, acting on acid anhydrides; guanyl nucleotide binding; guanyl ribonucleotide binding; gtp binding; hydrolase activity; catalytic activity; nucleotide binding; binding
Process: regulation of cellular process; signal transduction; regulation of biological process; biological regulation; intracellular signal transduction; small gtpase mediated signal transduction

References:
PMID 14702039, PMID 15489334, PMID 18669648, PMID 18691976, PMID 19369195, PMID 17081983, PMID 19413330, PMID 2108320, PMID 15308774, PMID 8052619

Protein: Ras-related protein R-Ras2 (gene RRAS2, UniProt P62070, HMDBP08569, locus 11p15.2); also called Ras-like protein TC21, Teratocarcinoma oncogene